Flutropium bromide (JAN)
KEGG drug D02417
Also called: Flutropium bromide monohydrate; Flubron (TN)

## Properties
  Formula: C24H29FNO3. Br. H2O
  Exact mass: 495.142
  Mol weight: 496.4096

## Efficacy
  Bronchodilator, Muscarinic acetylcholine receptor antagonist

## Pathways of the targets
  cAMP signaling pathway (hsa04024)
  Neuroactive ligand-receptor interaction (hsa04080)
  Cholinergic synapse (hsa04725)

## Interactions
  Drug interaction

## Class
  Neuropsychiatric agent
  DG01491  Muscarinic cholinergic receptor antagonist

## Classification
  Drug groups > Neuropsychiatric agent > DG01491  Muscarinic cholinergic receptor antagonist
  Target-based classification of drugs > G Protein-coupled receptors > Rhodopsin family > Acetylcholine (muscarinic) > CHRM

## Cross-references
  PubChem: 7849475
  ChEBI: 31630
  LigandBox: D02417
